CDH1 (cadherin 1, type 1, E-cadherin (epithelial))
Signalling relations curated in SPIKE. Organism: Homo sapiens.

Member of: CTNNB1-CDH1 (complex)
Upstream: MIR9-1 inhibits (-) CDH1 by mrna stability [Ma 2010, PMID 20173740]
Upstream: CDC14A activates (+) CDH1. Notes by CellDesigner

PMID: 15840442
PMID: 11598127
CDTYPE:STATE_TRANSITIONGenerated from Curie catalysis re261_c_s544 and reaction () [Fung 2005, PMID 15840442] [Bembenek 2001, PMID 11598127] [Calzone 2008, PMID 18319725]
Upstream: ARP2/3 activates (+) CDH1 by physical interaction [Kovacs 2002, PMID 11882288]
Upstream: cyclin B1*/CDC2 activates (+) CDH1. PMID: 10548110 ref REACTOME PMID: 11598127 (CycB phosphorylates CDH1) Generated from Curie catalysis re258_c_s748 and reaction (re258) [Lukas 1999, PMID 10548110] [Calzone 2008, PMID 18319725]
Upstream: CycA-Cdk2 activates (+) CDH1. PMID: 10548110(ref REACTOME)PMID: 11598127 (CycB phosphorylates CDH1) Generated from Curie catalysis re258_c_s718 and reaction () [Calzone 2008, PMID 18319725] [Lukas 1999, PMID 10548110]
Upstream: TWIST1 inhibits (-) CDH1 by transcription regulation [Vesuna 2008, PMID 18062917]
Upstream: CSNK2A1 activates (+) CDH1 by phosphorylation. Imported from Kegg by Jeckie Assa [Lickert 2000, PMID 10671552]
Upstream: CK2 activates (+) CDH1 by phosphorylation [Lickert 2000, PMID 10671552]
Upstream: CSNK1E inhibits (-) CDH1 by phosphorylation [Casagolda 2010, PMID 20940130]
Upstream: CTNND1 activates (+) CDH1. Extracted automatically from Kegg XML filespath:hsa04520
Upstream: CDH1 activates (+) CDH1. Extracted automatically from Kegg XML filespath:hsa04520
Upstream: CTNNB1 activates (+) CDH1. Extracted automatically from Kegg XML filespath:hsa04520
Upstream: CDH1 regulates (effect not stated) CDH1. Extracted automatically from Kegg XML filespath:hsa04520
Upstream: CTNNB1 regulates (effect not stated) CDH1. Extracted automatically from Kegg XML filespath:hsa04520
Upstream: SNAI2 inhibits (-) CDH1. Extracted automatically from Kegg XML filespath:hsa04520
Upstream: SNAI1 inhibits (-) CDH1. Extracted automatically from Kegg XML filespath:hsa04520
Upstream: MAD2L2 inhibits (-) CDH1 by physical interaction [Chun 2010, PMID 20074045]
Upstream: EZH2 inhibits (-) CDH1 by transcription regulation [Chi 2010, PMID 20574448]
Upstream: TWIST1 regulates (effect not stated) CDH1 by transcription regulation [Vesuna 2008, PMID 18062917]
Downstream: CDH1 activates (+) Cell adhesion [Kovacs 2002, PMID 11882288] [Tikhmyanova 2011, PMID 21765937] [Helwani 2004, PMID 15024035]
Downstream: CDH1 activates (+) ARP2/3 by physical interaction, acting on ARPC1B [Kovacs 2002, PMID 11882288]
Downstream: CDH1 inhibits (-) CTNNB1 by physical interaction [Orsulic 1999, PMID 10085258]
Downstream: CDH1 inhibits (-) LEF/TCF-BETA CATENIN by physical interaction, acting on CTNNB1 [Orsulic 1999, PMID 10085258]
Downstream: CDH1 activates (+) CDH1. Extracted automatically from Kegg XML filespath:hsa04520
Downstream: CDH1 regulates (effect not stated) CDH1. Extracted automatically from Kegg XML filespath:hsa04520
Downstream: CDH1 activates (+) APC/C by physical interaction, acting on ANAPC11 [Fang 1998, PMID 9734353]
Interacts with: IGHA1 (Y2H) [PMID 17145710]; CFTR (Y2H) [PMID 17145710]; ANP32B (Y2H) [PMID 17145710]; LMNA (Y2H) [PMID 17145710]; ACTN4 (Y2H) [PMID 17145710]; KRT9 (Y2H) [PMID 17145710]; KRT1 (Y2H) [PMID 17145710]; ACADVL (Y2H) [PMID 17145710]; RRM2 (IP) [PMID 12655059]; CTNNB1 (Y2H) [PMID 10085258, 11401320, 12640114, 17145710]; CTNND1 [PMID 20940130]; CTNNA1 (Y2H) [PMID 11226248, 17145710]; TGM2 (Y2H) [PMID 17145710]; FZ-LRP5/6 [PMID 20940130]; SKP2 (IP) [PMID 18239684]; SET (Y2H) [PMID 17145710]; TNS3 (IP) [PMID 19732724]; NDRG1 (Y2H) [PMID 17145710]; MAD2L2 [PMID 11459826, 20074045]; FOXM1 [PMID 18758239]; FGFR1 (IP) [PMID 11401320]; NIPSNAP2 (Y2H) [PMID 17145710]; C1QBP (Y2H) [PMID 17145710]; PVR [PMID 17717529]; NIPSNAP1 (Y2H) [PMID 17145710]
Interacts with: CCT6A (Y2H) [PMID 17145710]; POLR2E (Y2H) [PMID 17145710]; PRKD1 (IP) [PMID 15695390]; PSEN1 [PMID 11226248, 11953314]; PPP1CA (Y2H) [PMID 17145710, 17274640]; XRCC5 (Y2H) [PMID 17145710]; HSP90AA1 (Y2H) [PMID 17145710]; HSPD1 (Y2H) [PMID 17145710]; HSPA1A (Y2H) [PMID 17145710]